# Fur regulon

Organism: Bacillus pumilus SAFR-032
Source: RegPrecise 3
Regulator type: Transcription factor
Regulation mode: repressor
Size: 35 genes in 18 operons
Method: comparative genomics reconstruction; positions are relative to the first gene's start codon

Regulated operons:
Operon ywjA
  Site: ATTGAAAATGATTATCAAT at -46 (score 6.5)
  ywjA (BPUM_3379): Multidrug resistance ABC transporter ATP-binding and permease protein
Operon yusV
  Site: ATTGAAAATGATTTTCAAA at -126 (score 5.9)
  yusV (BPUM_2949): Iron(III)-siderophore transporter (ATP binding component)
Operon yumC
  Site: AGTGATAACAATTTTCATT at -35 (score 5.6)
  yumC (BPUM_2873): Ferredoxin--NADP reductase 2
Operon ykuN-ykuO-ykuP
  Sites: AATGAAAATCATTATCATT at -75 (score 6.5); ATTGAAAATGATTATCATT at -38 (score 6.5)
  ykuN (BPUM_1312): Flavodoxin
  ykuO (BPUM_1313): BNR-repeat containing protein
  ykuP (BPUM_1314): Flavodoxin
Operon yfhC
  Site: AATGAGAATCAATTTCAAT at -45 (score 5.9)
  yfhC (BPUM_0791): Putative nitroreductase family protein
Operon yclN-yclO-yclP-yclQ
  Site: ATTGATAATGATAATCATT at -57 (score 6.4)
  yclN (BPUM_0984): Iron compound ABC uptake transporter permease protein
  yclO (BPUM_0985): Iron compound ABC uptake transporter permease protein
  yclP (BPUM_0986): Iron compound ABC uptake transporter ATP-binding protein
  yclQ (BPUM_0987): Iron compound ABC uptake transporter substrate-binding protein
Operon ycgT
  Site: AATGAGAATCAATATCACT at -58 (score 5.8)
  ycgT (BPUM_0777): Thioredoxin reductase (EC 1.8.1.9)
Operon btr
  Sites: TTTGATATTGATAATCATT at -196 (score 5.6); ATTGATAATCATTTTCACT at -190 (score 6.3)
  btr (BPUM_3700): Transcriptional regulator of Fe-bacillibactin uptake, AraC family
Operon nikA-nikB-nikC-nikD-nikE
  Sites: AATGAAAATGATTATCAGC at -40 (score 5.7); AATGATTATCAGCATCAAT at -34 (score 5.1)
  nikA (BPUM_3070): Nickel ABC transporter, periplasmic nickel-binding protein NikA (TC 3.A.1.5.3)
  nikB (BPUM_3069): Nickel transport system permease protein NikB (TC 3.A.1.5.3)
  nikC (BPUM_3068): Nickel transport system permease protein NikC (TC 3.A.1.5.3)
  nikD (BPUM_3067): Nickel transport ATP-binding protein NikD (TC 3.A.1.5.3)
  nikE (BPUM_3066): Nickel transport ATP-binding protein NikE (TC 3.A.1.5.3)
Operon fhuD
  Sites: AATGATAATGATTATCAAT at -220 (score 6.7); ATTGAGAATCATTATCATA at -44 (score 6)
  fhuD (BPUM_2994): Ferrichrome-binding periplasmic protein precursor (TC 3.A.1.14.3)
Operon fhuB-fhuG-fhuC
  Sites: TATGATAATGATTCTCAAT at -234 (score 6); ATTGATAATCATTATCATT at -58 (score 6.7)
  fhuB (BPUM_2992): Ferrichrome transport system permease protein FhuB (TC 3.A.1.14.3)
  fhuG (BPUM_2991): Ferrichrome transport system permease protein FhuG
  fhuC (BPUM_2990): Ferrichrome transport ATP-binding protein FhuC (TC 3.A.1.14.3)
Operon feuA-ybbA
  Site: ATTGAGAACAATTATCAGT at -34 (score 5.5)
  feuA (BPUM_3701): Fe3+-bacillibactin ABC transporter substrate-binding protein
  ybbA (BPUM_3702): Putative iron-chelator esterase
Operon ycgT
  Sites: TATGATAATGAGAATCAAT at -64 (score 5.4); AATGAGAATCAATATCACT at -58 (score 5.8)
  ycgT (BPUM_0777): Thioredoxin reductase (EC 1.8.1.9)
Operon dat-ddc-rhbC-rhbD-iucD-rhbF
  Site: AATGATAATCTTTATCAAT at -36 (score 6.2)
  dat (BPUM_1019): Siderophore biosynthesis diaminobutyrate--2-oxoglutarate aminotransferase (EC 2.6.1.76)
  ddc (BPUM_1020): Siderophore biosynthesis L-2,4-diaminobutyrate decarboxylase
  rhbC (BPUM_1021): Rhizobactin siderophore biosynthesis protein
  rhbD (BPUM_1022): Siderophore synthetase small component, acetyltransferase
  iucD (BPUM_1023): Possible L-lysine 6-monooxygenase (NADPH)
  rhbF (BPUM_1024): Siderophore synthetase component, ligase
Operon ydbN
  Site: ATTGAAAATGATTATCAAT at -74 (score 6.5)
  ydbN (BPUM_0425): Hypothetical protein
Operon ypbR
  Sites: ATTGAAAATCATTATCAAT at -303 (score 6.5); AATGATAAGCATTCTCAAT at -267 (score 5.8)
  ypbR (BPUM_1939): Putative GTP-binding protein
Operon fer
  Site: TGTGATAAGCATTCTCATT at -146 (score 5.2)
  fer (BPUM_2037): Ferredoxin
Operon fur
  Site: ATTTAAAATGATTATAGTT at -78 (score 4.7)
  fur (BPUM_2084): Ferric uptake regulation protein FUR

Biological process: Iron homeostasis
Effector: Iron ion, (Fe2+)
Regulator family: FUR
Regulator locus tag: BPUM_2084
Regulog: Fur - Bacillales
